Mir221 (MGI:MGI:3619066)
Organism: Mus musculus
Type: Gene Ontology causal activity model

Annotated activities:
- Mir221 acts causally upstream of or within Wnt signaling pathway (occurs in skin) [direct assay: PMID 16682203]
- Mir221 acts causally upstream of or within long-term synaptic potentiation [expression pattern: PMID 25858512]
- Mir221 acts causally upstream of or within cellular response to tumor necrosis factor [direct assay: PMID 19188425]
- Mir221 acts causally upstream of or within sensory perception of sound [expression pattern: PMID 23646144]
- Mir221 acts causally upstream of or within miRNA-mediated post-transcriptional gene silencing [sequence orthology: PMID 23390134]
- Mir221 acts causally upstream of or within cellular response to amino acid stimulus (occurs in liver) [direct assay: PMID 20548288]
- Mir221 acts causally upstream of or within cellular response to decreased oxygen levels [expression pattern: PMID 19147652]
- Mir221 acts causally upstream of or within response to oxygen levels [direct assay: PMID 18723672]
Other statements:
- Mir221 (located in synapse) [direct assay: PMID 23390134]
- Mir221 (part of RISC complex) [direct assay: PMID 23185045]